A mathematical model

Compartments: cytoplasm (size 1); nucleus (size 1); peroxisome (size 1); endoplasmic reticulum (size 1); extracellular (size 1); chloroplast (size 1); vacuole (size 1); mitochondrion (size 1); apoplast (size 1); golgi apparatus (size 1); nucleolus (size 1)

Species
- PYL[AT1G01360,AT2G40330] [cytoplasm]: symbol s_PYL_cyt_p
- CIPK9[AT1G01140]: symbol s_CIPK9_cyt_pa
- VPg [cytoplasm]: symbol s_VPg_cyt_pa
- LHB1B1[AT2G34430]: symbol s_LHB1B1_cyt_p
- LHB1B1|VPg: symbol s_LHB1B1VPg_cyt_c; in cytoplasm
- PSB33[AT1G71500]: symbol s_PSB33_cyt_p
- PSB33|VPg: symbol s_PSB33VPg_cyt_c; in cytoplasm
- HC-Pro: symbol s_HCPro_cyt_pa; in cytoplasm
- CRT[AT1G08450,AT1G09210,AT1G56340] [cytoplasm]: symbol s_CRT_cyt_pa
- CRT|HC-Pro: symbol s_CRTHCPro_cyt_ca; in cytoplasm
- OSCA1[AT4G04340] [cytoplasm]: symbol s_OSCA1_cyt_p
- OSCA1[AT4G04340] [cytoplasm]: symbol s_OSCA1_cyt_pa
- Drought: symbol s_Drought_cyt_ab; in cytoplasm
- AREB/ABF[AT1G45249,AT1G49720,AT3G19290,AT4G34000] [cytoplasm]: symbol s_AREBABF_cyt_p
- AREB/ABF[AT1G45249,AT1G49720,AT3G19290,AT4G34000] [cytoplasm]: symbol s_AREBABF_cyt_pa
- SNRK2[AT1G10940,AT1G78290,AT4G33950,SOTUB02G032470.1.1] [cytoplasm]: symbol s_SNRK2_cyt_pa
- ARR-A[AT1G10470,AT1G19050,AT1G59940,AT1G74890,AT2G40670,AT2G41310,AT3G48100,AT3G56380,AT3G57040,AT5G62920] [nucleus]: symbol s_ARRA_nuc_p
- ARR-A[AT1G10470,AT1G19050,AT1G59940,AT1G74890,AT2G40670,AT2G41310,AT3G48100,AT3G56380,AT3G57040,AT5G62920] [nucleus]: symbol s_ARRA_nuc_pa
- EDF2[AT1G68840]: symbol s_EDF2_cyt_p
- EDF2|HC-Pro: symbol s_EDF2HCPro_cyt_ca; in cytoplasm
- CML[AT1G66410,AT3G01830,AT4G20780,SOTUB02G034770.1.1]: symbol s_CML_cyt_pa
- CML|HC-Pro: symbol s_CMLHCPro_cyt_ca; in cytoplasm
- CA [peroxisome]: symbol s_CA_per_m
- CA-CoA: symbol s_CACoA_per_m; in peroxisome
- BZO1[AT1G65880]: symbol s_BZO1_cyt_pa
- EDS1[AT3G48090] [nucleus]: symbol s_EDS1_nuc_pa
- PAD4[AT3G52430] [nucleus]: symbol s_PAD4_nuc_pa
- EDS1|PAD4: symbol s_EDS1PAD4_nuc_ca; in nucleus
- MPK3,6[AT2G43790,AT3G45640] [cytoplasm]: symbol s_MPK36_cyt_pa
- EDS1|MPK3|PAD4: symbol s_EDS1MPK3PAD4_cyt_ca; in cytoplasm
- SERPIN1[AT1G47710]: symbol s_SERPIN1_cyt_p
- SERPIN1|VPg: symbol s_SERPIN1VPg_cyt_c; in cytoplasm
- clpP1[ATCG00670]: symbol s_clpP1_cyt_p
- CLPP1|VPg: symbol s_CLPP1VPg_cyt_c; in cytoplasm
- FQR1[AT5G54500]: symbol s_FQR1_cyt_p
- FQR1|VPg: symbol s_FQR1VPg_cyt_c; in cytoplasm
- PR-3 like[AT2G43590]: symbol s_PR3like_cyt_p
- PR-3|VPg: symbol s_PR3VPg_cyt_c; in cytoplasm
- TDX[AT3G17880]: symbol s_TDX_cyt_p
- HC-Pro|TDX: symbol s_HCProTDX_cyt_ca; in cytoplasm
- P3: symbol s_P3_cyt_pa; in cytoplasm
- RBC[AT1G67090,AT5G38430,ATCG00490]: symbol s_RBC_cyt_pa
- P3|RBC: symbol s_P3RBC_cyt_ca; in cytoplasm
- NAC055[AT3G15500] [nucleus]: symbol s_NAC055_nuc_pa
- OBE1[AT3G07780]: symbol s_OBE1_cyt_p
- OBE1|VPg: symbol s_OBE1VPg_cyt_ca; in cytoplasm
- RH8[AT4G00660]: symbol s_RH8_cyt_p
- RH8|VPg: symbol s_RH8VPg_cyt_ca; in cytoplasm
- RPS12C[AT2G32060]: symbol s_RPS12C_cyt_p
- RPS12C|VPg: symbol s_RPS12CVPg_cyt_c; in cytoplasm
- MTI20.11[AT5G57860]: symbol s_MTI2011_cyt_p
- MTI20.11|VPg: symbol s_MTI2011VPg_cyt_c; in cytoplasm
- ETR[AT1G04310,AT1G66340,AT2G40940,AT3G04580,AT3G23150] [endoplasmic reticulum]: symbol s_ETR_er_p
- CRT|ETR: symbol s_CRTETR_cyt_ca; in cytoplasm
- Ca2+ [cytoplasm]: symbol s_Ca2_cyt_m
- CRT|Ca2+: symbol s_CRTCa2_cyt_ca; in cytoplasm
- SAMS[AT1G02500,AT2G36880,AT3G17390,AT4G01850] [endoplasmic reticulum]: symbol s_SAMS_er_pa
- SAMS[AT1G02500,AT2G36880,AT3G17390,AT4G01850] [endoplasmic reticulum]: symbol s_SAMS_er_p
- SAHH[AT3G23810] [endoplasmic reticulum]: symbol s_SAHH_er_pa
- SAHH[AT3G23810] [endoplasmic reticulum]: symbol s_SAHH_er_p
- HSP90[AT2G04030,AT3G07770,AT4G24190,AT5G52640,AT5G56000,AT5G56010,AT5G56030]: symbol s_HSP90_cyt_p
- RAR1[AT5G51700]: symbol s_RAR1_cyt_p
- SGT1[AT4G11260,AT4G23570]: symbol s_SGT1_cyt_pa
- HSP90|RAR1|SGT1: symbol s_HSP90RAR1SGT1_cyt_ca; in cytoplasm
- PR5[AT1G75040]: symbol s_PR5_cyt_pa
- PR5|VPg: symbol s_PR5VPg_cyt_c; in cytoplasm
- AGO1[AT1G48410] [cytoplasm]: symbol s_AGO1_cyt_pa
- AGO1,5,7,10|HC-Pro: symbol s_AGO15710HCPro_cyt_ca; in cytoplasm
- SAGs[AT5G14930,AT5G45890]: symbol s_SAGs_nuc_pa
- EDS1|PAD4|SAG: symbol s_EDS1PAD4SAG_nuc_ca; in nucleus
- CI: symbol s_CI_cyt_pa; in cytoplasm
- AGO1,5,7,10|CI: symbol s_AGO15710CI_cyt_ca; in cytoplasm
- CPIP[AT1G10350,AT3G08910]: symbol s_CPIP_cyt_pa
- CP: symbol s_CP_cyt_pa; in cytoplasm
- CP|CPIP: symbol s_CPCPIP_cyt_ca; in cytoplasm
- ATG13A[AT3G49590] [cytoplasm]: symbol s_ATG13A_cyt_pa
- ATG13A[AT3G49590] [cytoplasm]: symbol s_ATG13A_cyt_p
- TORC1: symbol s_TORC1_cyt_ca; in cytoplasm
- DXPS2[AT4G15560]: symbol s_DXPS2_cyt_p
- DXPS2|HC-Pro: symbol s_DXPS2HCPro_cyt_ca; in cytoplasm
- ATPB[ATCG00480]: symbol s_ATPB_cyt_p
- ATPB|HC-Pro: symbol s_ATPBHCPro_cyt_ca; in cytoplasm
- RIN4[AT3G25070]: symbol s_RIN4_cyt_p
- NDR1[AT3G20600]: symbol s_NDR1_cyt_p
- NDR1|RIN4: symbol s_NDR1RIN4_cyt_ca; in cytoplasm
- MIND1[AT5G24020]: symbol s_MIND1_cyt_p
- HC-Pro|MIND1: symbol s_HCProMIND1_cyt_ca; in cytoplasm
- PAA2[AT2G05840]: symbol s_PAA2_cyt_p
- HC-Pro|PAA2: symbol s_HCProPAA2_cyt_ca; in cytoplasm
- PBB2[AT5G40580]: symbol s_PBB2_cyt_p
- HC-Pro|PBB2: symbol s_HCProPBB2_cyt_ca; in cytoplasm
- NPR1[AT1G64280] [nucleus]: symbol s_NPR1_nuc_pa
- TGA2,5,6[AT3G12250,AT5G06950,AT5G06960] [nucleus]: symbol s_TGA256_nuc_pa
- NPR1|TGA2,5,6 [nucleus]: symbol s_NPR1TGA256_nuc_c
- D14[AT3G03990] [cytoplasm]: symbol s_D14_cyt_p
- D14[AT3G03990] [cytoplasm]: symbol s_D14_cyt_pa
- MeCLA: symbol s_MeCLA_cyt_m; in cytoplasm
- Rx[unknown]: symbol s_Rx_cyt_p
- RANGAP[AT3G63130]: symbol s_RANGAP_cyt_pa
- RANGAP|Rx: symbol s_RANGAPRx_cyt_ca; in cytoplasm
- GPAphid2[unknown]: symbol s_GPAphid2_cyt_p
- GPAphid2|RANGAP: symbol s_GPAphid2RANGAP_cyt_ca; in cytoplasm
- SOC1[AT2G45660]: symbol s_SOC1_cyt_pa
- PBE1[AT1G13060]: symbol s_PBE1_cyt_p
- HC-Pro|PBE1: symbol s_HCProPBE1_cyt_ca; in cytoplasm
- WRKY17[AT2G24570]: symbol s_WRKY17_cyt_p
- OBE1|WRKY17: symbol s_OBE1WRKY17_cyt_ca; in cytoplasm
- WRKY11[AT4G31550]: symbol s_WRKY11_cyt_p
- OBE1|WRKY11: symbol s_OBE1WRKY11_cyt_ca; in cytoplasm
- CO[AT5G15840,SOTUB02G033400.1.1]: symbol s_CO_cyt_pa
- CO|OBE1: symbol s_COOBE1_cyt_ca; in cytoplasm
- COI1[AT2G39940] [nucleus]: symbol s_COI1_nuc_pa
- COI1|RBC: symbol s_COI1RBC_cyt_ca; in cytoplasm
- JAZ[AT1G17380,AT1G19180,AT1G30135,AT1G48500,AT1G70700,AT1G72450,AT1G74950,AT2G34600,AT3G17860,AT3G43440,AT5G13220,AT5G20900] [nucleus]: symbol s_JAZ_nuc_pa
- JAZ|RBC: symbol s_JAZRBC_cyt_ca; in cytoplasm
- GAPC2[AT1G13440]: symbol s_GAPC2_cyt_p
- GAPC2|VPg: symbol s_GAPC2VPg_cyt_c; in cytoplasm
- AT3G17020[AT3G17020]: symbol s_AT3G17020_cyt_p
- AT3G17020|VPg: symbol s_AT3G17020VPg_cyt_c; in cytoplasm
- HEN1[AT4G20910] [cytoplasm]: symbol s_HEN1_cyt_pa
- HEN1[AT4G20910] [cytoplasm]: symbol s_HEN1_cyt_p
- VPg [cytoplasm]: symbol s_VPg_cyt_p
- PUB15[AT5G42340]: symbol s_PUB15_cyt_pa
- IsoChor-9-Glu: symbol s_IsoChor9Glu_cyt_m; in cytoplasm
- SA [cytoplasm]: symbol s_SA_cyt_m
- N-pyruvoyl-L-Glu: symbol s_NpyruvoylLGlu_cyt_m; in cytoplasm
- EPS1[AT5G67160]: symbol s_EPS1_cyt_pa
- GST[AT1G02920,AT1G02930,AT1G17170,AT2G02930,AT2G47730,AT4G02520] [cytoplasm]: symbol s_GST_cyt_pa
- GST[AT1G02920,AT1G02930,AT1G17170,AT2G02930,AT2G47730,AT4G02520] [cytoplasm]: symbol s_GST_cyt_p
- flg22: symbol s_flg22_cyt_pa; in cytoplasm
- FLS2[AT5G46330]: symbol s_FLS2_cyt_p
- BAK1[AT4G33430]: symbol s_BAK1_cyt_p
- BAK1|FLS2|flg22: symbol s_BAK1FLS2flg22_x_ca; in extracellular
- MKS1[AT3G18690]: symbol s_MKS1_cyt_p
- WRKY33[AT2G38470] [nucleus]: symbol s_WRKY33_nuc_p
- MKS1|WRKY33: symbol s_MKS1WRKY33_cyt_ca; in cytoplasm
- PSAK[AT1G30380]: symbol s_PSAK_cyt_p
- CI|PSAK: symbol s_CIPSAK_cyt_ca; in cytoplasm
- GA: symbol s_GA_cyt_m; in cytoplasm
- GID[AT3G05120,AT3G63010,AT4G24210,AT5G27320,LOC_OS02G36974,LOC_OS05G33730]: symbol s_GID_nuc_pa
- GA|GID1: symbol s_GAGID1_cyt_ca; in cytoplasm
- SLR1[LOC_OS06G03710]: symbol s_SLR1_cyt_pa
- GA|GID1|SLR1: symbol s_GAGID1SLR1_cyt_ca; in cytoplasm
- DELLA[AT1G14920,AT1G66350,AT2G01570,AT3G03450,AT5G17490] [nucleus]: symbol s_DELLA_nuc_pa
- DELLA|GA|GID1: symbol s_DELLAGAGID1_cyt_ca; in cytoplasm
- ESP[AT1G54040]: symbol s_ESP_cyt_p
- WRKY53[AT4G23810]: symbol s_WRKY53_nuc_pa
- ESP|WRKY53: symbol s_ESPWRKY53_cyt_ca; in cytoplasm
- WRKY30[AT5G24110]: symbol s_WRKY30_cyt_p
- WRKY30|WRKY53: symbol s_WRKY30WRKY53_cyt_ca; in cytoplasm
- WRKY57[AT1G69310]: symbol s_WRKY57_nuc_pa
- JAZ|WRKY57: symbol s_JAZWRKY57_cyt_ca; in cytoplasm
- AUX/IAA[AT1G04100,AT1G04240,AT1G04250,AT1G04550,AT1G15050,AT1G15580,AT1G51950,AT1G52830,AT1G80390,AT2G01200,AT2G22670,AT2G33310,AT2G46990,AT3G04730,AT3G15540,AT3G16500,AT3G17600,AT3G23030,AT3G23050,AT3G62100,AT4G14550,AT4G14560,AT4G28640,AT4G29080,AT4G32280,AT5G25890,AT5G43700,AT5G57420,AT5G65670]: symbol s_AUXIAA_nuc_pa
- AUX/IAA|WRKY57: symbol s_AUXIAAWRKY57_cyt_ca; in cytoplasm
- SCL14[AT1G07530]: symbol s_SCL14_nuc_p
- SCL14|TGA2,5,6: symbol s_SCL14TGA256_nuc_ca; in nucleus
- DELLA|JAZ: symbol s_DELLAJAZ_nuc_ca; in nucleus
- MYC2[AT1G32640] [nucleus]: symbol s_MYC2_nuc_pa
- DELLA|MYC: symbol s_DELLAMYC_nuc_ca; in nucleus
- GID|SCF: symbol s_GIDSCF_cyt_ca; in cytoplasm
- LSD1[AT4G20380]: symbol s_LSD1_cyt_p
- CAT[AT1G20620,AT1G20630,AT4G35090,SOTUB12G027890.1.1] [peroxisome]: symbol s_CAT_per_pa
- CAT|LSD1: symbol s_CATLSD1_cyt_ca; in cytoplasm
- ACX[AT1G06290,AT2G35690,AT4G16760,AT5G65110,SOTUB10G008540.1.1] [peroxisome]: symbol s_ACX_per_p
- ACX[AT1G06290,AT2G35690,AT4G16760,AT5G65110,SOTUB10G008540.1.1] [peroxisome]: symbol s_ACX_per_pa
- MAX2[AT2G42620]: symbol s_MAX2_cyt_pa
- D14|MAX2|SCF: symbol s_D14MAX2SCF_cyt_ca; in cytoplasm
- tRNA-adenine: symbol s_tRNAadenine_cyt_m; in cytoplasm
- DMAPP: symbol s_DMAPP_cyt_m; in cytoplasm
- prenyl-tRNA: symbol s_prenyltRNA_cyt_m; in cytoplasm
- IPT2,9[AT2G27760,AT5G20040]: symbol s_IPT29_cyt_pa
- cZ-riboside: symbol s_cZriboside_cyt_m; in cytoplasm
- cZ-ribotide: symbol s_cZribotide_cyt_m; in cytoplasm
- ADK[AT3G09820,AT5G03300]: symbol s_ADK_cyt_pa
- cZ: symbol s_cZ_cyt_m; in cytoplasm
- UDP-Glc: symbol s_UDPGlc_cyt_m; in cytoplasm
- cZ-glucosides: symbol s_cZglucosides_cyt_m; in cytoplasm
- UGT[AT1G22400,AT2G36750,AT2G36800,AT5G05860,AT5G05870]: symbol s_UGT_cyt_pa
- TIP1-2[AT3G26520]: symbol s_TIP12_cyt_p
- TIP1-2|VPg: symbol s_TIP12VPg_cyt_c; in cytoplasm
- DZ-riboside: symbol s_DZriboside_cyt_m; in cytoplasm
- DZ-ribotide: symbol s_DZribotide_cyt_m; in cytoplasm
- AHK2,3,4[AT1G27320,AT2G01830,AT5G35750] [endoplasmic reticulum]: symbol s_AHK234_er_p
- AHK2,3,4[AT1G27320,AT2G01830,AT5G35750] [endoplasmic reticulum]: symbol s_AHK234_er_pa
- tZ: symbol s_tZ_cyt_m; in cytoplasm
- DZ: symbol s_DZ_cyt_m; in cytoplasm
- iP: symbol s_iP_cyt_m; in cytoplasm
- L-Met: symbol s_LMet_cyt_m; in cytoplasm
- SAMe [cytoplasm]: symbol s_SAMe_cyt_m
- SAMS[AT1G02500,AT2G36880,AT3G17390,AT4G01850] [cytoplasm]: symbol s_SAMS_cyt_pa
- NIMIN[AT1G02450,AT1G09415,AT3G25882]: symbol s_NIMIN_nuc_p
- NIMIN|NPR1: symbol s_NIMINNPR1_nuc_ca; in nucleus
- ACC: symbol s_ACC_cyt_m; in cytoplasm
- ACS[AT1G01480,AT2G22810,AT3G49700,AT3G61510,AT4G08040,AT4G11280,AT4G26200,AT4G37770,AT5G65800] [cytoplasm]: symbol s_ACS_cyt_pa
- ET: symbol s_ET_cyt_m; in cytoplasm
- ACO[AT1G05010,AT1G12010,AT1G62380,AT1G77330,AT2G19590,SOTUB07G018820.1.1] [cytoplasm]: symbol s_ACO_cyt_pa
- ROS [chloroplast]: symbol s_ROS_chl_m
- ALA: symbol s_ALA_chl_m; in chloroplast
- MDA: symbol s_MDA_chl_m; in chloroplast
- Thr: symbol s_Thr_cyt_m; in cytoplasm
- Ile: symbol s_Ile_cyt_m; in cytoplasm
- OMR1[AT3G10050]: symbol s_OMR1_cyt_pa
- 13-HPOT: symbol s_13HPOT_chl_m; in chloroplast
- LOX[AT1G17420,AT1G55020,AT1G67560,AT1G72520,AT3G22400,AT3G45140,SOTUB03G034620.1.1] [chloroplast]: symbol s_LOX_chl_pa
- 12,13-EOT: symbol s_1213EOT_chl_m; in chloroplast
- AOS[AT5G42650]: symbol s_AOS_chl_pa
- OPDA [chloroplast]: symbol s_OPDA_chl_m
- AOC[AT1G13280,AT3G25760,AT3G25770,AT3G25780]: symbol s_AOC_chl_pa
- OPDA [peroxisome]: symbol s_OPDA_per_m
- OPC8: symbol s_OPC8_per_m; in peroxisome
- OPR[AT1G76680,AT1G76690,AT2G06050]: symbol s_OPR_per_pa
- potyvirus [cytoplasm]: symbol s_potyvirus_cyt_pa
- TNL[unknown]: symbol s_TNL_cyt_pa
- R-gene|potyvirus: symbol s_Rgenepotyvirus_cyt_ca; in cytoplasm
- CUL[AT1G02980,AT1G43140,AT4G02570]: symbol s_CUL_cyt_p
- RBX[AT3G42830,AT5G20570]: symbol s_RBX_cyt_p
- ASK[AT1G06390,AT1G75950,AT5G42190]: symbol s_ASK_cyt_pa
- OPC8-CoA: symbol s_OPC8CoA_per_m; in peroxisome
- OPCL1[AT1G20510]: symbol s_OPCL1_per_pa
- OPC6-CoA: symbol s_OPC6CoA_per_m; in peroxisome
- OPC4-CoA: symbol s_OPC4CoA_per_m; in peroxisome
- MFP[AT3G06860,AT3G15290,AT4G29010]: symbol s_MFP_per_pa
- JA-CoA: symbol s_JACoA_per_m; in peroxisome
- KAT[AT1G04710,AT2G33150,AT5G48880]: symbol s_KAT_per_pa
- JA [peroxisome]: symbol s_JA_per_m
- ACH[AT2G30720,AT5G48370]: symbol s_ACH_per_pa
- JA [cytoplasm]: symbol s_JA_cyt_m
- MeJA: symbol s_MeJA_cyt_m; in cytoplasm
- JMT[AT1G19640]: symbol s_JMT_cyt_pa
- JA-Ile: symbol s_JAIle_cyt_m; in cytoplasm
- JAR[AT2G46370,AT4G03400]: symbol s_JAR_cyt_pa
- 12-OH-JA-Ile: symbol s_12OHJAIle_cyt_m; in cytoplasm
- CYP94[AT2G27690,AT3G48520]: symbol s_CYP94_cyt_pa
- MeSA: symbol s_MeSA_cyt_m; in cytoplasm
- MES[AT2G23560,AT2G23580,AT2G23600,AT2G23620,AT4G37150,PGSC0003DMG400000756,SOTUB02G012040.1.1]: symbol s_MES_cyt_pa
- OBE2[AT5G48160]: symbol s_OBE2_cyt_p
- OBE2|VPg: symbol s_OBE2VPg_cyt_c; in cytoplasm
- Chor: symbol s_Chor_chl_m; in chloroplast
- IsoChor [chloroplast]: symbol s_IsoChor_chl_m
- ICS[AT1G18870,AT1G74710]: symbol s_ICS_chl_pa
- Prep [chloroplast]: symbol s_Prep_chl_m
- CM[AT1G69370,AT3G29200,AT5G10870]: symbol s_CM_chl_pa
- CA [chloroplast]: symbol s_CA_chl_m
- BA [chloroplast]: symbol s_BA_chl_m
- AAO[AT1G04580,AT2G27150,AT5G20960] [chloroplast]: symbol s_AAO_chl_pa
- SA [chloroplast]: symbol s_SA_chl_m
- BA2H[unknown]: symbol s_BA2H_chl_pa
- MYC|PYL: symbol s_MYCPYL_nuc_c; in nucleus
- SAMC[AT1G34065,AT4G39460]: symbol s_SAMC_cyt_pa
- ATG1A[AT3G61960] [cytoplasm]: symbol s_ATG1A_cyt_pa
- ATG1A[AT3G61960] [cytoplasm]: symbol s_ATG1A_cyt_p
- SAG: symbol s_SAG_vac_m; in vacuole
- SAGT[AT2G43820,AT2G43840]: symbol s_SAGT_cyt_pa
- ROS [mitochondrion]: symbol s_ROS_mit_m
- SOD[AT1G08830,AT1G12520,AT2G28190,AT3G56350,AT5G18100] [mitochondrion]: symbol s_SOD_mit_pa
- O2: symbol s_O2_x_m; in extracellular
- ROS [extracellular]: symbol s_ROS_x_m
- RBOH[AT1G09090,AT1G19230,AT1G64060,AT3G45810,AT4G11230,AT4G25090,AT5G07390,AT5G47910,AT5G51060,AT5G60010,SOTUB06G025550.1.1,SOTUB06G025580.1.1,SOTUB08G028720.1.1] [apoplast]: symbol s_RBOH_ap_pa
- e-: symbol s_e_chl_m; in chloroplast
- CO2-deficiency [chloroplast]: symbol s_CO2deficiency_chl_pra
- Geranylgeranyl-PP: symbol s_GeranylgeranylPP_cyt_m; in cytoplasm
- ent-Copalyl-PP: symbol s_entCopalylPP_cyt_m; in cytoplasm
- CPS[AT4G02780,SOTUB06G034690.1.1]: symbol s_CPS_cyt_pa
- ent-Kaurene: symbol s_entKaurene_cyt_m; in cytoplasm
- KS[AT1G79460]: symbol s_KS_cyt_pa
- ent-Kaurenoic acid: symbol s_entKaurenoicacid_cyt_m; in cytoplasm
- KO[AT5G25900]: symbol s_KO_cyt_pa
- GA12: symbol s_GA12_cyt_m; in cytoplasm
- KAO1,2[AT1G05160,AT2G32440]: symbol s_KAO12_cyt_pa
- GA9: symbol s_GA9_cyt_m; in cytoplasm
- GA20ox[AT1G44090,AT1G60980,AT4G25420,AT5G07200,AT5G51810,SOTUB01G031210.1.1,SOTUB03G007160.1.1,SOTUB09G017710.1.1,SOTUB10G011620.1.1,SOTUB11G029030.1.1]: symbol s_GA20ox_cyt_pa
- GA20: symbol s_GA20_cyt_m; in cytoplasm
- GA3ox[AT1G15550,AT1G80330,AT1G80340,AT4G21690,SOTUB06G023360.1.1]: symbol s_GA3ox_cyt_pa
- GA8: symbol s_GA8_cyt_m; in cytoplasm
- C19-GA2ox[AT1G02400,AT1G30040,AT1G47990,AT1G78440,AT2G34555]: symbol s_C19GA2ox_cyt_pa
- GA34: symbol s_GA34_cyt_m; in cytoplasm
- GA-methylester: symbol s_GAmethylester_cyt_m; in cytoplasm
- GAMT1,2[AT4G26420,AT5G56300]: symbol s_GAMT12_cyt_pa
- β-Carotene: symbol s_betaCarotene_cyt_m; in cytoplasm
- 9-cis-β-carotene: symbol s_9cisbetacarotene_cyt_m; in cytoplasm
- D27[AT1G03055,OS11G0587000]: symbol s_D27_cyt_pa
- CL: symbol s_CL_cyt_m; in cytoplasm
- CLA: symbol s_CLA_cyt_m; in cytoplasm
- MAX1[AT2G26170]: symbol s_MAX1_cyt_pa
- HMBDP: symbol s_HMBDP_cyt_m; in cytoplasm
- ISPH[AT4G34350]: symbol s_ISPH_cyt_pa
- iP-ribotide: symbol s_iPribotide_cyt_m; in cytoplasm
- IPT1,3,4,5,6,7,8[AT1G25410,AT1G68460,AT3G19160,AT3G23630,AT3G63110,AT4G24650,AT5G19040]: symbol s_IPT1345678_cyt_pa
- phospholipids [chloroplast]: symbol s_phospholipids_chl_m
- DAD1[AT2G44810]: symbol s_DAD1_chl_pa
- Growth [cytoplasm]: symbol s_Growth_cyt_pr
- Growth [cytoplasm]: symbol s_Growth_cyt_pra
- OPDA [cytoplasm]: symbol s_OPDA_cyt_m
- JASSY[AT1G70480]: symbol s_JASSY_cyt_pa
- DZ-glucosides: symbol s_DZglucosides_cyt_m; in cytoplasm
- iP-riboside: symbol s_iPriboside_cyt_m; in cytoplasm
- tZ-riboside: symbol s_tZriboside_cyt_m; in cytoplasm
- EIN3(like)[AT2G27050,AT3G20770] [nucleus]: symbol s_EIN3like_nuc_pa
- EIN3(like)|JAZ: symbol s_EIN3likeJAZ_nuc_ca; in nucleus
- COI1|JA-Ile|SCF: symbol s_COI1JAIleSCF_cyt_ca; in cytoplasm
- CI|VPg: symbol s_CIVPg_cyt_c; in cytoplasm
- tZ-ribotide: symbol s_tZribotide_cyt_m; in cytoplasm
- tZ-glucoside: symbol s_tZglucoside_cyt_m; in cytoplasm
- Phenolics production: symbol s_Phenolicsproduction_cyt_pr; in cytoplasm
- p-Coumaric acid: symbol s_pCoumaricacid_cyt_m; in cytoplasm
- iP-glucosides: symbol s_iPglucosides_cyt_m; in cytoplasm
- CYP735A1,A2[AT1G67110,AT5G38450]: symbol s_CYP735A1A2_cyt_pa
- AGO1[AT1G48410] [nucleus]: symbol s_AGO1_nuc_nc
- miR168[AT4G19395,MIR168] [cytoplasm]: symbol s_miR168_cyt_pa
- NPR1|NPR1: symbol s_NPR1NPR1_cyt_ca; in cytoplasm
- NPR1[AT1G64280] [cytoplasm]: symbol s_NPR1_cyt_p
- TRX-H[AT1G45145,AT5G42980] [cytoplasm]: symbol s_TRXH_cyt_pa
- EBF|SCF: symbol s_EBFSCF_cyt_ca; in cytoplasm
- Trichome-initiation: symbol s_Trichomeinitiation_cyt_pra; in cytoplasm
- ARF[AT1G19850,AT2G33860,AT5G60450,AT5G62000] [nucleus]: symbol s_ARF_nuc_p
- TAS3[AT3G17185,AT5G49615]: symbol s_TAS3_cyt_nc
- UPL5[AT4G12570]: symbol s_UPL5_cyt_pa
- ROS [cytoplasm]: symbol s_ROS_cyt_m
- AOX[AT1G32350,AT3G22370]: symbol s_AOX_cyt_pa
- CAMTA3[AT2G22300,SOTUB04G020530.1.1] [nucleus]: symbol s_CAMTA3_nuc_pa
- SR1IP1[AT5G67385]: symbol s_SR1IP1_nuc_pa
- APX[AT1G07890,AT3G09640,AT4G09010,AT4G32320,AT4G35000,AT4G35970]: symbol s_APX_cyt_pa
- GPX[AT1G63460,AT2G25080,AT2G31570,AT2G43350,AT2G48150,AT3G63080,AT4G11600,AT4G31870]: symbol s_GPX_cyt_pa
- vsiRNA34327: symbol s_vsiRNA34327_cyt_nc; in cytoplasm
- vsiRNA12986: symbol s_vsiRNA12986_cyt_nc; in cytoplasm
- CO2-deficiency [chloroplast]: symbol s_CO2deficiency_chl_pr
- Waterlogging: symbol s_Waterlogging_cyt_ab; in cytoplasm
- O2-deficiency: symbol s_O2deficiency_cyt_pr; in cytoplasm
- phasiRNA931[PHASIRNA931]: symbol s_phasiRNA931_cyt_nc
- RISC - vsiRNA [cytoplasm]: symbol s_RISCvsiRNA_cyt_pr
- MYB33,44,65[AT3G11440,AT5G06100,AT5G67300,SOTUB06G030530.1.1] [cytoplasm]: symbol s_MYB334465_cyt_p
- miR159AB[AT1G18075,AT1G73687]: symbol s_miR159AB_cyt_nc
- miR319a-3p[MIR319A-3P]: symbol s_miR319a3p_cyt_nc
- D53[OS11G0104300]: symbol s_D53_cyt_pa
- Cu2+ [cytoplasm]: symbol s_Cu2_cyt_m
- Cu2+ [endoplasmic reticulum]: symbol s_Cu2_er_m
- HMA[AT1G63440,AT5G44790]: symbol s_HMA_er_pa
- CTS[AT4G39850] [chloroplast]: symbol s_CTS_chl_pa
- JAT2[AT2G39350]: symbol s_JAT2_per_pa
- NPR1[AT1G64280] [cytoplasm]: symbol s_NPR1_cyt_pa
- MOS[AT1G80680,AT4G02150,AT5G05680]: symbol s_MOS_nuc_pa
- ETR[AT1G04310,AT1G66340,AT2G40940,AT3G04580,AT3G23150] [endoplasmic reticulum]: symbol s_ETR_er_pa
- CTR|ETR [endoplasmic reticulum]: symbol s_CTRETR_er_c
- CTR|ETR [endoplasmic reticulum]: symbol s_CTRETR_er_ca
- RTE1[AT2G26070]: symbol s_RTE1_ga_pa
- EIN2[AT5G03280] [endoplasmic reticulum]: symbol s_EIN2_er_p
- EIN2[AT5G03280] [endoplasmic reticulum]: symbol s_EIN2_er_pa
- ETP|SCF: symbol s_ETPSCF_cyt_ca; in cytoplasm
- EIN3(like)[AT2G27050,AT3G20770] [nucleus]: symbol s_EIN3like_nuc_p
- EIN2[AT5G03280] [nucleus]: symbol s_EIN2_nuc_pa
- LOX[AT1G17420,AT1G55020,AT1G67560,AT1G72520,AT3G22400,AT3G45140,SOTUB03G034620.1.1] [cytoplasm]: symbol s_LOX_cyt_p
- LOX[AT1G17420,AT1G55020,AT1G67560,AT1G72520,AT3G22400,AT3G45140,SOTUB03G034620.1.1] [cytoplasm]: symbol s_LOX_cyt_pa
- MPK4[AT4G01370] [cytoplasm]: symbol s_MPK4_cyt_pa
- TRX-H[AT1G45145,AT5G42980] [cytoplasm]: symbol s_TRXH_cyt_p
- Violaxanthin: symbol s_Violaxanthin_cyt_m; in cytoplasm
- 9-cis-Violaxanthin: symbol s_9cisViolaxanthin_cyt_m; in cytoplasm
- VISO[unknown]: symbol s_VISO_cyt_pa
- ERF6[AT4G17490] [nucleus]: symbol s_ERF6_nuc_p
- ERF6[AT4G17490] [nucleus]: symbol s_ERF6_nuc_pa
- PIF7[AT5G61270]: symbol s_PIF7_cyt_pa
- Heat: symbol s_Heat_cyt_ab; in cytoplasm
- Phytoene: symbol s_Phytoene_cyt_m; in cytoplasm
- WRKY33[AT2G38470] [nucleus]: symbol s_WRKY33_nuc_pa
- SL: symbol s_SL_cyt_m; in cytoplasm
- ACS[AT1G01480,AT2G22810,AT3G49700,AT3G61510,AT4G08040,AT4G11280,AT4G26200,AT4G37770,AT5G65800] [cytoplasm]: symbol s_ACS_cyt_p
- ACS[AT1G01480,AT2G22810,AT3G49700,AT3G61510,AT4G08040,AT4G11280,AT4G26200,AT4G37770,AT5G65800] [endoplasmic reticulum]: symbol s_ACS_er_pa
- Abscisic aldehyde: symbol s_Abscisicaldehyde_cyt_m; in cytoplasm
- ABA [cytoplasm]: symbol s_ABA_cyt_m
- AAO[AT1G04580,AT2G27150,AT5G20960] [cytoplasm]: symbol s_AAO_cyt_pa
- ERF5[AT5G47230] [cytoplasm]: symbol s_ERF5_cyt_p
- ERF5[AT5G47230] [cytoplasm]: symbol s_ERF5_cyt_pa
- Xanthoxin: symbol s_Xanthoxin_cyt_m; in cytoplasm
- ABA2[AT1G52340]: symbol s_ABA2_cyt_pa
- ERF104[AT5G61600] [cytoplasm]: symbol s_ERF104_cyt_p
- ERF104[AT5G61600] [cytoplasm]: symbol s_ERF104_cyt_pa
- NCED[AT1G30100,AT1G78390,AT3G14440,AT3G24220,AT4G18350,AT4G19170]: symbol s_NCED_cyt_pa
- ERF105[AT5G51190] [cytoplasm]: symbol s_ERF105_cyt_p
- ERF105[AT5G51190] [cytoplasm]: symbol s_ERF105_cyt_pa
- Antheraxanthin: symbol s_Antheraxanthin_cyt_m; in cytoplasm
- VDE1[AT1G08550]: symbol s_VDE1_cyt_pa
- GRX480[AT1G28480] [nucleus]: symbol s_GRX480_nuc_p
- GRX480[AT1G28480] [nucleus]: symbol s_GRX480_nuc_pa
- WAK1[AT1G21250,AT1G21270] [cytoplasm]: symbol s_WAK1_cyt_p
- WAK1[AT1G21250,AT1G21270] [cytoplasm]: symbol s_WAK1_cyt_pa
- OG: symbol s_OG_cyt_m; in cytoplasm
- L-arogenate [cytoplasm]: symbol s_Larogenate_cyt_m
- Tyr: symbol s_Tyr_cyt_m; in cytoplasm
- TYRAAT1,2[AT1G15710,AT5G34930]: symbol s_TYRAAT12_cyt_pa
- CDPK[AT1G35670,AT2G17290,AT3G10660,AT4G09570,AT4G35310,AT5G04870,SOTUB12G031760.1.1] [cytoplasm]: symbol s_CDPK_cyt_p
- CDPK[AT1G35670,AT2G17290,AT3G10660,AT4G09570,AT4G35310,AT5G04870,SOTUB12G031760.1.1] [cytoplasm]: symbol s_CDPK_cyt_pa
- CRT[AT1G08450,AT1G09210,AT1G56340] [cytoplasm]: symbol s_CRT_cyt_p
- Zeaxanthin: symbol s_Zeaxanthin_cyt_m; in cytoplasm
- ZEP[AT5G67030,SOLYC02G090890.1.1,SOTUB02G031970.1.1]: symbol s_ZEP_cyt_pa
- CML|Ca2+ [cytoplasm]: symbol s_CMLCa2_cyt_ca
- RBOH[AT1G09090,AT1G19230,AT1G64060,AT3G45810,AT4G11230,AT4G25090,AT5G07390,AT5G47910,AT5G51060,AT5G60010,SOTUB06G025550.1.1,SOTUB06G025580.1.1,SOTUB08G028720.1.1] [apoplast]: symbol s_RBOH_ap_p
- β-Cryptoxanthin: symbol s_betaCryptoxanthin_cyt_m; in cytoplasm
- BETA-OHASE[AT1G31800,AT4G25700,AT5G52570]: symbol s_BETAOHASE_cyt_pa
- γ-Carotene: symbol s_gammaCarotene_cyt_m; in cytoplasm
- LCY1[AT3G10230]: symbol s_LCY1_cyt_pa
- WRKY8[AT5G46350] [nucleus]: symbol s_WRKY8_nuc_p
- WRKY8[AT5G46350] [nucleus]: symbol s_WRKY8_nuc_pa
- WRKY28[AT4G18170] [nucleus]: symbol s_WRKY28_nuc_p
- WRKY28[AT4G18170] [nucleus]: symbol s_WRKY28_nuc_pa
- WRKY48[AT5G49520] [nucleus]: symbol s_WRKY48_nuc_p
- WRKY48[AT5G49520] [nucleus]: symbol s_WRKY48_nuc_pa
- CBP60G[AT5G26920] [nucleus]: symbol s_CBP60G_nuc_p
- CBP60G[AT5G26920] [nucleus]: symbol s_CBP60G_nuc_pa
- CAMTA3[AT2G22300,SOTUB04G020530.1.1] [cytoplasm]: symbol s_CAMTA3_cyt_p
- CAMTA3[AT2G22300,SOTUB04G020530.1.1] [cytoplasm]: symbol s_CAMTA3_cyt_pa
- Lycopene: symbol s_Lycopene_cyt_m; in cytoplasm
- all-trans-Neurosporene: symbol s_alltransNeurosporene_cyt_m; in cytoplasm
- ZDS1[AT3G04870]: symbol s_ZDS1_cyt_pa
- all-trans-zeta-Carotene: symbol s_alltranszetaCarotene_cyt_m; in cytoplasm
- BIK1[AT2G39660] [cytoplasm]: symbol s_BIK1_cyt_p
- BIK1[AT2G39660] [cytoplasm]: symbol s_BIK1_cyt_pa
- MYB33,44,65[AT3G11440,AT5G06100,AT5G67300,SOTUB06G030530.1.1] [cytoplasm]: symbol s_MYB334465_cyt_pa
- AHP[AT1G03430,AT1G80100,AT3G16360,AT3G21510,AT3G29350,AT5G39340] [cytoplasm]: symbol s_AHP_cyt_p
- AHP[AT1G03430,AT1G80100,AT3G16360,AT3G21510,AT3G29350,AT5G39340] [cytoplasm]: symbol s_AHP_cyt_pa
- ARR-B[AT1G49190,AT1G67710,AT2G01760,AT2G25180,AT2G27070,AT3G16857,AT3G62670,AT4G16110,AT4G31920,AT5G07210,AT5G58080] [nucleus]: symbol s_ARRB_nuc_p
- ARR-B[AT1G49190,AT1G67710,AT2G01760,AT2G25180,AT2G27070,AT3G16857,AT3G62670,AT4G16110,AT4G31920,AT5G07210,AT5G58080] [nucleus]: symbol s_ARRB_nuc_pa
- AHP[AT1G03430,AT1G80100,AT3G16360,AT3G21510,AT3G29350,AT5G39340] [nucleus]: symbol s_AHP_nuc_pa
- WD/bHLH/MYB [nucleus]: symbol s_WDbHLHMYB_nuc_ca
- WD/bHLH/MYB [nucleus]: symbol s_WDbHLHMYB_nuc_c
- EBF[AT2G25490,AT5G25350]: symbol s_EBF_nuc_pa
- EIN5[AT1G54490]: symbol s_EIN5_nuc_pa
- ERF/EDF[AT1G04370,AT1G13260,AT1G25560,AT1G68840,AT2G44840,AT3G23220,AT3G23230,AT3G23240,AT3G25730,AT4G17500,AT5G43410,AT5G47220,AT5G61600]: symbol s_ERFEDF_nuc_pa
- PDF1.2[AT2G26020,AT5G44420,AT5G44430]: symbol s_PDF12_cyt_pa
- Thermotolerance: symbol s_Thermotolerance_cyt_pr; in cytoplasm
- HSFA6b[AT3G22830]: symbol s_HSFA6b_cyt_pa
- CLH[AT1G19670]: symbol s_CLH_cyt_pa
- JR1[AT3G16470]: symbol s_JR1_cyt_pa
- PR13[AT1G72260]: symbol s_PR13_cyt_pa
- VSP[AT5G24770,AT5G24780]: symbol s_VSP_cyt_pa
- CTR[AT5G03730]: symbol s_CTR_cyt_pa
- Anthocyanin-accumulation: symbol s_Anthocyaninaccumulation_cyt_pra; in cytoplasm
- WRKY70[AT3G56400]: symbol s_WRKY70_cyt_pa
- NPR1|TGA2,5,6 [nucleus]: symbol s_NPR1TGA256_nuc_ca
- PR1[AT2G14580,AT2G14610,SOTUB09G006090.1.1,SOTUB09G006100.1.1,SOTUB09G006110.1.1] [cytoplasm]: symbol s_PR1_cyt_pa
- PR2[AT3G57260]: symbol s_PR2_cyt_pa
- MIR390[AT2G38325,AT5G58465] [cytoplasm]: symbol s_MIR390_cyt_nc
- all-trans-Phytofluene: symbol s_alltransPhytofluene_cyt_m; in cytoplasm
- PDS[AT4G14210]: symbol s_PDS_cyt_pa
- MAPKKK8[AT4G08500] [cytoplasm]: symbol s_MAPKKK8_cyt_pa
- SEN4[AT4G30270]: symbol s_SEN4_cyt_pa
- EDS1[AT3G48090] [cytoplasm]: symbol s_EDS1_cyt_pa
- MYB113[AT1G66370]: symbol s_MYB113_cyt_pa
- ORA59[AT1G06160] [nucleus]: symbol s_ORA59_nuc_pa
- ERF096[AT5G43410]: symbol s_ERF096_cyt_pa
- ERF1[AT3G23240,AT4G17500,SOTUB12G018730.1.1] [cytoplasm]: symbol s_ERF1_cyt_pa
- 4CL[AT1G51680,AT1G62940,AT1G65060,AT3G21230,AT3G21240,AT4G05160,AT4G19010,AT5G63380]: symbol s_4CL_per_pa
- ACO[AT1G05010,AT1G12010,AT1G62380,AT1G77330,AT2G19590,SOTUB07G018820.1.1] [endoplasmic reticulum]: symbol s_ACO_er_pa
- ERF/ORA59[AT1G06160,AT4G17490,AT5G47230,AT5G51190]: symbol s_ERFORA59_nuc_pa
- 3H3PP-CoA: symbol s_3H3PPCoA_per_m; in peroxisome
- 3O3PP-CoA: symbol s_3O3PPCoA_per_m; in peroxisome
- CML|Ca2+ [nucleus]: symbol s_CMLCa2_nuc_ca
- JAM[AT1G01260,AT2G46510,AT4G16430] [nucleus]: symbol s_JAM_nuc_pa
- WRKY46[AT2G46400]: symbol s_WRKY46_nuc_pa
- NAC019[AT1G52890] [nucleus]: symbol s_NAC019_nuc_pa
- NAC072[AT4G27410] [nucleus]: symbol s_NAC072_nuc_pa
- miR167e-3p[MIR167E-3P]: symbol s_miR167e3p_cyt_nc
- miR6022[MIR6022-3P]: symbol s_miR6022_cyt_nc
- WRKY6,18[AT4G31800] [nucleus]: symbol s_WRKY618_nuc_pa
- NAC032[AT1G77450]: symbol s_NAC032_cyt_pa
- 9-cis-10′-apo-β-carotenal: symbol s_9cis10primeapobetacarotenal_cyt_m; in cytoplasm
- CCD[AT2G44990,AT4G32810]: symbol s_CCD_cyt_pa
- cis-prenyl-tRNA: symbol s_cisprenyltRNA_cyt_m; in cytoplasm
- LOG[AT2G28305,AT2G35990,AT2G37210,AT3G53450,AT4G35190,AT5G06300,AT5G11950,AT5G26140]: symbol s_LOG_cyt_pa
- Ade: symbol s_Ade_cyt_m; in cytoplasm
- CKX[AT1G75450,AT2G19500,AT2G41510,AT3G63440,AT4G29740,AT5G21482,AT5G56970]: symbol s_CKX_cyt_pa
- APT[AT1G27450,AT1G80050,AT4G12440,AT4G22570,AT5G11160]: symbol s_APT_cyt_pa
- HSF[AT2G26150] [cytoplasm]: symbol s_HSF_cyt_pa
- PIF3,4[AT1G09530,SOTUB07G016670.1.1] [cytoplasm]: symbol s_PIF34_cyt_pa
- BA-CoA [cytoplasm]: symbol s_BACoA_cyt_m
- BA-CoA [peroxisome]: symbol s_BACoA_per_m
- BA [peroxisome]: symbol s_BA_per_m
- DHNAT2[AT5G48950]: symbol s_DHNAT2_per_pa
- ETP[AT3G18910,AT3G18980]: symbol s_ETP_cyt_p
- TUBA2[AT1G50010]: symbol s_TUBA2_cyt_p
- TUA2|VPg: symbol s_TUA2VPg_cyt_c; in cytoplasm
- HSP[AT1G07400,AT1G09080,AT1G16030,AT1G53540,AT1G54050,AT1G56410,AT1G59860,AT2G19310,AT2G29500,AT3G09440,AT3G12580,AT3G46230,AT4G10250,AT4G24280,AT4G37910,AT5G02490,AT5G02500,AT5G09590,AT5G12020,AT5G12030,AT5G28540,AT5G37670,AT5G42020,AT5G49910,AT5G59720,PGSC0003DMG400027750,SOTUB04G010180.1.1,SOTUB09G009340.1.1]: symbol s_HSP_cyt_pa
- ERF1[AT3G23240,AT4G17500,SOTUB12G018730.1.1] [nucleus]: symbol s_ERF1_nuc_pa

This is PSSTODO (SBML model, repository NIB-SI/skm-pss-adapters). (part 1 of 9)